- Methanoregula boonei (strain DSM 21154 / JCM 14090 / 6A8): cca, CCA-adding enzyme (A7I912; physiological direction left-to-right; by sequence model)
- Methanosarcina acetivorans (strain ATCC 35395 / DSM 2834 / JCM 12185 / C2A): cca, CCA-adding enzyme (Q8TGX2; physiological direction left-to-right; by sequence model)
- Methanosarcina barkeri (strain Fusaro / DSM 804): cca, CCA-adding enzyme (Q46AZ4; physiological direction left-to-right; by sequence model)
- Methanosarcina mazei (strain ATCC BAA-159 / DSM 3647 / Goe1 / Go1 / JCM 11833 / OCM 88) (Methanosarcina frisia): cca, CCA-adding enzyme (Q8PZM3; physiological direction left-to-right; by sequence model)
- Methanothermobacter thermautotrophicus (strain ATCC 29096 / DSM 1053 / JCM 10044 / NBRC 100330 / Delta H) (Methanobacterium thermoautotrophicum): cca, CCA-adding enzyme (O26684; physiological direction left-to-right; by sequence model)
- Methylobacillus flagellatus (strain ATCC 51484 / DSM 6875 / VKM B-1610 / KT): cca, Multifunctional CCA protein (Q1GZ11; physiological direction left-to-right; by sequence model)
- Methylococcus capsulatus (strain ATCC 33009 / NCIMB 11132 / Bath): cca, Multifunctional CCA protein (Q60CQ4; physiological direction left-to-right; by sequence model)
- Mus musculus (Mouse): Trnt1, CCA tRNA nucleotidyltransferase 1, mitochondrial (Q8K1J6; physiological direction left-to-right; by similarity)
- Nanoarchaeum equitans (strain Kin4-M): cca, CCA-adding enzyme (Q74NA6; physiological direction left-to-right; by sequence model)
- Neisseria gonorrhoeae (strain ATCC 700825 / FA 1090): cca, Multifunctional CCA protein (Q5F8K9; physiological direction left-to-right; by sequence model)
- Neisseria gonorrhoeae (strain NCCP11945): cca, Multifunctional CCA protein (B4RLV5; physiological direction left-to-right; by sequence model)
- Neisseria meningitidis serogroup A / serotype 4A (strain DSM 15465 / Z2491): cca, Multifunctional CCA protein (Q9JUB2; physiological direction left-to-right; by sequence model)
- Neisseria meningitidis serogroup B (strain ATCC BAA-335 / MC58): cca, Multifunctional CCA protein (Q9JZ88; physiological direction left-to-right; by sequence model)
- Neisseria meningitidis serogroup C (strain 053442): cca, Multifunctional CCA protein (A9LZC1; physiological direction left-to-right; by sequence model)
- Neisseria meningitidis serogroup C / serotype 2a (strain ATCC 700532 / DSM 15464 / FAM18): cca, Multifunctional CCA protein (A1KU50; physiological direction left-to-right; by sequence model)
- Nitrosococcus oceani (strain ATCC 19707 / BCRC 17464 / JCM 30415 / NCIMB 11848 / C-107): cca, Multifunctional CCA protein (Q3JE31; physiological direction left-to-right; by sequence model)
- Nitrosomonas europaea (strain ATCC 19718 / CIP 103999 / KCTC 2705 / NBRC 14298): cca, Multifunctional CCA protein (Q82U82; physiological direction left-to-right; by sequence model)
- Nitrosomonas eutropha (strain DSM 101675 / C91 / Nm57): cca, Multifunctional CCA protein (Q0AIP2; physiological direction left-to-right; by sequence model)
- Nitrosospira multiformis (strain ATCC 25196 / NCIMB 11849 / C 71): cca, Multifunctional CCA protein (Q2Y681; physiological direction left-to-right; by sequence model)
- Oceanobacillus iheyensis (strain DSM 14371 / CIP 107618 / JCM 11309 / KCTC 3954 / HTE831): cca, CCA-adding enzyme (Q8EQD6; physiological direction left-to-right; by sequence model)
- Paraburkholderia phymatum (strain DSM 17167 / CIP 108236 / LMG 21445 / STM815) (Burkholderia phymatum): cca, Multifunctional CCA protein (B2JIM3; physiological direction left-to-right; by sequence model)
- Paraburkholderia phytofirmans (strain DSM 17436 / LMG 22146 / PsJN) (Burkholderia phytofirmans): cca, Multifunctional CCA protein (B2T6V1; physiological direction left-to-right; by sequence model)
- Paracidovorax citrulli (strain AAC00-1) (Acidovorax citrulli): cca, Multifunctional CCA protein (A1TUW0; physiological direction left-to-right; by sequence model)
- Pasteurella multocida (strain Pm70): cca, Multifunctional CCA protein (Q9CP21; physiological direction left-to-right; by sequence model)
- Pectobacterium atrosepticum (strain SCRI 1043 / ATCC BAA-672) (Erwinia carotovora subsp. atroseptica): cca, Multifunctional CCA protein (Q6D160; physiological direction left-to-right; by sequence model)
- Pectobacterium carotovorum subsp. carotovorum (strain PC1): cca, Multifunctional CCA protein (C6DDL7; physiological direction left-to-right; by sequence model)
- Pediococcus pentosaceus (strain ATCC 25745 / CCUG 21536 / LMG 10740 / 183-1w): cca, CCA-adding enzyme (Q03F94; physiological direction left-to-right; by sequence model)
- Photobacterium profundum (strain SS9): cca, Multifunctional CCA protein (Q6LV05; physiological direction left-to-right; by sequence model)
- Photorhabdus laumondii subsp. laumondii (strain DSM 15139 / CIP 105565 / TT01) (Photorhabdus luminescens subsp. laumondii): cca, Multifunctional CCA protein (Q7MAZ9; physiological direction left-to-right; by sequence model)
- Picrophilus torridus (strain ATCC 700027 / DSM 9790 / JCM 10055 / NBRC 100828 / KAW 2/3): cca, CCA-adding enzyme (Q6L1N2; physiological direction left-to-right; by sequence model)
- Polaromonas naphthalenivorans (strain CJ2): cca, Multifunctional CCA protein (A1VSY7; physiological direction left-to-right; by sequence model)
- Proteus mirabilis (strain HI4320): cca, Multifunctional CCA protein (B4EW50; physiological direction left-to-right; by sequence model)
- Pseudoalteromonas atlantica (strain T6c / ATCC BAA-1087): cca, Multifunctional CCA protein (Q15QQ0; physiological direction left-to-right; by sequence model)
- Pseudomonas aeruginosa (strain ATCC 15692 / DSM 22644 / CIP 104116 / JCM 14847 / LMG 12228 / 1C / PRS 101 / PAO1): cca, Multifunctional CCA protein (Q9I5V3; physiological direction left-to-right; by sequence model)
- Pseudomonas aeruginosa (strain LESB58): cca, Multifunctional CCA protein (B7V4H0; physiological direction left-to-right; by sequence model)
- Pseudomonas aeruginosa (strain UCBPP-PA14): cca, Multifunctional CCA protein (Q02TH9; physiological direction left-to-right; by sequence model)
- Pseudomonas entomophila (strain DSM 28517 / CCUG 61470 / CECT 7985 / L48): cca, CCA-adding enzyme (Q1IG27; physiological direction left-to-right; by sequence model)
- Pseudomonas fluorescens (strain ATCC BAA-477 / NRRL B-23932 / Pf-5): cca, Multifunctional CCA protein (Q4K4W8; physiological direction left-to-right; by sequence model)
- Pseudomonas fluorescens (strain Pf0-1): cca, Multifunctional CCA protein (Q3K5S5; physiological direction left-to-right; by sequence model)
- Pseudomonas fluorescens (strain SBW25): cca, Multifunctional CCA protein (C3K334; physiological direction left-to-right; by sequence model)
- Pseudomonas paraeruginosa (strain DSM 24068 / PA7) (Pseudomonas aeruginosa (strain PA7)): cca, Multifunctional CCA protein (A6UZ87; physiological direction left-to-right; by sequence model)
- Pseudomonas putida (strain ATCC 47054 / DSM 6125 / CFBP 8728 / NCIMB 11950 / KT2440): cca, Multifunctional CCA protein (Q88QU2; physiological direction left-to-right; by sequence model)
- Pseudomonas putida (strain ATCC 700007 / DSM 6899 / JCM 31910 / BCRC 17059 / LMG 24140 / F1): cca, CCA-adding enzyme (A5VXI8; physiological direction left-to-right; by sequence model)
- Pseudomonas putida (strain GB-1): cca, CCA-adding enzyme (B0KJ86; physiological direction left-to-right; by sequence model)
- Pseudomonas putida (strain W619): cca, CCA-adding enzyme (B1JDY1; physiological direction left-to-right; by sequence model)
- Pseudomonas savastanoi pv. phaseolicola (strain 1448A / Race 6) (Pseudomonas syringae pv. phaseolicola (strain 1448A / Race 6)): cca, Multifunctional CCA protein (Q48NU4; physiological direction left-to-right; by sequence model)
- Pseudomonas syringae pv. syringae (strain B728a): cca, Multifunctional CCA protein (Q4ZMF8; physiological direction left-to-right; by sequence model)
- Pseudomonas syringae pv. tomato (strain ATCC BAA-871 / DC3000): cca, Multifunctional CCA protein (Q88A53; physiological direction left-to-right; by sequence model)
- Psychromonas ingrahamii (strain DSM 17664 / CCUG 51855 / 37): cca, Multifunctional CCA protein (A1SRC9; physiological direction left-to-right; by sequence model)
- Pyrobaculum aerophilum (strain ATCC 51768 / DSM 7523 / JCM 9630 / CIP 104966 / NBRC 100827 / IM2): cca, CCA-adding enzyme (Q8ZTC3; physiological direction left-to-right; by sequence model)
- Pyrobaculum islandicum (strain DSM 4184 / JCM 9189 / GEO3): cca, CCA-adding enzyme (A1RS16; physiological direction left-to-right; by sequence model)
- Pyrobaculum neutrophilum (strain DSM 2338 / JCM 9278 / NBRC 100436 / V24Sta) (Thermoproteus neutrophilus): cca, CCA-adding enzyme (B1Y9T4; physiological direction left-to-right; by sequence model)
- Pyrococcus abyssi (strain GE5 / Orsay): cca, CCA-adding enzyme (Q9V2H1; physiological direction left-to-right; by sequence model)
- Pyrococcus furiosus (strain ATCC 43587 / DSM 3638 / JCM 8422 / Vc1): cca, CCA-adding enzyme (Q8TH22; physiological direction left-to-right; by sequence model)
- Pyrococcus horikoshii (strain ATCC 700860 / DSM 12428 / JCM 9974 / NBRC 100139 / OT-3): cca, CCA-adding enzyme (O74081; physiological direction left-to-right; by sequence model)
- Ralstonia nicotianae (strain ATCC BAA-1114 / GMI1000) (Ralstonia solanacearum): cca, Multifunctional CCA protein (Q8Y395; physiological direction left-to-right; by sequence model)
- Saccharolobus islandicus (strain L.S.2.15 / Lassen #1) (Sulfolobus islandicus): cca, CCA-adding enzyme (C3MPH6; physiological direction left-to-right; by sequence model)
- Saccharolobus islandicus (strain M.14.25 / Kamchatka #1) (Sulfolobus islandicus): cca, CCA-adding enzyme (C3MYG4; physiological direction left-to-right; by sequence model)
- Saccharolobus islandicus (strain M.16.27) (Sulfolobus islandicus): cca, CCA-adding enzyme (C3N558; physiological direction left-to-right; by sequence model)
- Saccharolobus islandicus (strain M.16.4 / Kamchatka #3) (Sulfolobus islandicus): cca, CCA-adding enzyme (C4KGR1; physiological direction left-to-right; by sequence model)
- Saccharolobus islandicus (strain Y.G.57.14 / Yellowstone #1) (Sulfolobus islandicus): cca, CCA-adding enzyme (C3NDQ6; physiological direction left-to-right; by sequence model)
- Saccharolobus islandicus (strain Y.N.15.51 / Yellowstone #2) (Sulfolobus islandicus): cca, CCA-adding enzyme (C3NHZ5; physiological direction left-to-right; by sequence model)
- Saccharolobus solfataricus (strain ATCC 35092 / DSM 1617 / JCM 11322 / P2) (Sulfolobus solfataricus): cca, CCA-adding enzyme (Q97Z92; physiological direction left-to-right; by sequence model)
- Salmonella agona (strain SL483): cca, Multifunctional CCA protein (B5F6A0; physiological direction left-to-right; by sequence model)
- Salmonella arizonae (strain ATCC BAA-731 / CDC346-86 / RSK2980): cca, Multifunctional CCA protein (A9MPV9; physiological direction left-to-right; by sequence model)
- Salmonella choleraesuis (strain SC-B67): cca, Multifunctional CCA protein (Q57JQ5; physiological direction left-to-right; by sequence model)
- Salmonella dublin (strain CT_02021853): cca, Multifunctional CCA protein (B5FHT9; physiological direction left-to-right; by sequence model)
- Salmonella enteritidis PT4 (strain P125109): cca, Multifunctional CCA protein (B5QZ40; physiological direction left-to-right; by sequence model)
- Salmonella gallinarum (strain 287/91 / NCTC 13346): cca, Multifunctional CCA protein (B5REG2; physiological direction left-to-right; by sequence model)
- Salmonella heidelberg (strain SL476): cca, Multifunctional CCA protein (B4TI55; physiological direction left-to-right; by sequence model)
- Salmonella newport (strain SL254): cca, Multifunctional CCA protein (B4T674; physiological direction left-to-right; by sequence model)
- Salmonella paratyphi A (strain AKU_12601): cca, Multifunctional CCA protein (B5BG15; physiological direction left-to-right; by sequence model)
- Salmonella paratyphi A (strain ATCC 9150 / SARB42): cca, Multifunctional CCA protein (Q5PC82; physiological direction left-to-right; by sequence model)
- Salmonella paratyphi B (strain ATCC BAA-1250 / SPB7): cca, Multifunctional CCA protein (A9N5Y2; physiological direction left-to-right; by sequence model)
- Salmonella paratyphi C (strain RKS4594): cca, Multifunctional CCA protein (C0PYX7; physiological direction left-to-right; by sequence model)
- Salmonella schwarzengrund (strain CVM19633): cca, Multifunctional CCA protein (B4TVT8; physiological direction left-to-right; by sequence model)
- Salmonella typhi: cca, Multifunctional CCA protein (Q8Z3M9; physiological direction left-to-right; by sequence model)
- Salmonella typhimurium (strain LT2 / SGSC1412 / ATCC 700720): cca, Multifunctional CCA protein (Q8ZLY4; physiological direction left-to-right; by sequence model)
- Serratia proteamaculans (strain 568): cca, Multifunctional CCA protein (A8GJU7; physiological direction left-to-right; by sequence model)
- Shewanella baltica (strain OS155 / ATCC BAA-1091): cca, Multifunctional CCA protein (A3D1R1; physiological direction left-to-right; by sequence model)
- Shewanella baltica (strain OS185): cca, Multifunctional CCA protein (A6WKL1; physiological direction left-to-right; by sequence model)
- Shewanella baltica (strain OS195): cca, Multifunctional CCA protein (A9L5J0; physiological direction left-to-right; by sequence model)
- Shewanella baltica (strain OS223): cca, Multifunctional CCA protein (B8EBU8; physiological direction left-to-right; by sequence model)
- Shewanella denitrificans (strain OS217 / ATCC BAA-1090 / DSM 15013): cca, Multifunctional CCA protein (Q12KC4; physiological direction left-to-right; by sequence model)
- Shewanella frigidimarina (strain NCIMB 400): cca, Multifunctional CCA protein (Q07YU1; physiological direction left-to-right; by sequence model)
- Shewanella loihica (strain ATCC BAA-1088 / PV-4): cca, Multifunctional CCA protein (A3QBN1; physiological direction left-to-right; by sequence model)
- Shewanella pealeana (strain ATCC 700345 / ANG-SQ1): cca, Multifunctional CCA protein (A8H161; physiological direction left-to-right; by sequence model)
- Shewanella piezotolerans (strain WP3 / JCM 13877): cca, Multifunctional CCA protein (B8CJF9; physiological direction left-to-right; by sequence model)
- Shewanella sediminis (strain HAW-EB3): cca, Multifunctional CCA protein (A8FS72; physiological direction left-to-right; by sequence model)
- Shewanella sp. (strain ANA-3): cca, Multifunctional CCA protein (A0KZT1; physiological direction left-to-right; by sequence model)
- Shewanella sp. (strain MR-4): cca, Multifunctional CCA protein (Q0HG49; physiological direction left-to-right; by sequence model)
- Shewanella sp. (strain MR-7): cca, Multifunctional CCA protein (Q0HSE2; physiological direction left-to-right; by sequence model)
- Shewanella woodyi (strain ATCC 51908 / MS32): cca, Multifunctional CCA protein (B1KHF1; physiological direction left-to-right; by sequence model)
- Shigella boydii serotype 18 (strain CDC 3083-94 / BS512): cca, Multifunctional CCA protein (B2U1G0; physiological direction left-to-right; by sequence model)
- Shigella boydii serotype 4 (strain Sb227): cca, Multifunctional CCA protein (Q31WX9; physiological direction left-to-right; by sequence model)
- Shigella dysenteriae serotype 1 (strain Sd197): cca, Multifunctional CCA protein (Q32BQ8; physiological direction left-to-right; by sequence model)
- Shigella flexneri: cca, Multifunctional CCA protein (Q821A6; physiological direction left-to-right; by sequence model)
- Shigella flexneri serotype 5b (strain 8401): cca, Multifunctional CCA protein (Q0T0K7; physiological direction left-to-right; by sequence model)
- Shigella sonnei (strain Ss046): cca, Multifunctional CCA protein (Q3YXI6; physiological direction left-to-right; by sequence model)
- Sodalis glossinidius (strain morsitans): cca, Multifunctional CCA protein (Q2NWE2; physiological direction left-to-right; by sequence model)
- Staphylococcus aureus (strain COL): cca, CCA-adding enzyme (Q5HFW6; physiological direction left-to-right; by sequence model)
- Staphylococcus aureus (strain MRSA252): cca, CCA-adding enzyme (Q6GGV2; physiological direction left-to-right; by sequence model)
- Staphylococcus aureus (strain MSSA476): cca, CCA-adding enzyme (Q6G9A5; physiological direction left-to-right; by sequence model)
- Staphylococcus aureus (strain MW2): cca, CCA-adding enzyme (Q8NWP0; physiological direction left-to-right; by sequence model)
- Staphylococcus aureus (strain Mu3 / ATCC 700698): cca, CCA-adding enzyme (A7X2F4; physiological direction left-to-right; by sequence model)
- Staphylococcus aureus (strain Mu50 / ATCC 700699): cca, CCA-adding enzyme (Q99U32; physiological direction left-to-right; by sequence model)
- Staphylococcus aureus (strain N315): cca, CCA-adding enzyme (Q7A5K2; physiological direction left-to-right; by sequence model)
- Staphylococcus aureus (strain Newman): cca, CCA-adding enzyme (A6QH08; physiological direction left-to-right; by sequence model)
- Staphylococcus aureus (strain USA300 / TCH1516): cca, CCA-adding enzyme (A8Z437; physiological direction left-to-right; by sequence model)
- Staphylococcus aureus (strain bovine RF122 / ET3-1): cca, CCA-adding enzyme (Q2YY49; physiological direction left-to-right; by sequence model)
- Staphylococcus carnosus (strain TM300): cca, CCA-adding enzyme (B9DNX1; physiological direction left-to-right; by sequence model)
- Staphylococcus epidermidis (strain ATCC 12228 / FDA PCI 1200): cca, CCA-adding enzyme (Q8CP70; physiological direction left-to-right; by sequence model)
- Staphylococcus epidermidis (strain ATCC 35984 / DSM 28319 / BCRC 17069 / CCUG 31568 / BM 3577 / RP62A): cca, CCA-adding enzyme (Q5HP86; physiological direction left-to-right; by sequence model)
- Staphylococcus haemolyticus (strain JCSC1435): cca, CCA-adding enzyme (Q4L6G1; physiological direction left-to-right; by sequence model)
- Staphylococcus saprophyticus subsp. saprophyticus (strain ATCC 15305 / DSM 20229 / NCIMB 8711 / NCTC 7292 / S-41): cca, CCA-adding enzyme (Q49XR3; physiological direction left-to-right; by sequence model)
- Stenotrophomonas maltophilia (strain K279a): cca, Multifunctional CCA protein (B2FUP5; physiological direction left-to-right; by sequence model)
- Stenotrophomonas maltophilia (strain R551-3): cca, Multifunctional CCA protein (B4SIY9; physiological direction left-to-right; by sequence model)
- Streptococcus agalactiae serotype III (strain NEM316): cca, CCA-adding enzyme (Q8E4J0; physiological direction left-to-right; by sequence model)
- Streptococcus agalactiae serotype V (strain ATCC BAA-611 / 2603 V/R): cca, CCA-adding enzyme (Q8DYY1; physiological direction left-to-right; by sequence model)
- Streptococcus gordonii (strain Challis / ATCC 35105 / BCRC 15272 / CH1 / DL1 / V288): cca, CCA-adding enzyme (A8AX96; physiological direction left-to-right; by sequence model)
- Streptococcus mutans serotype c (strain ATCC 700610 / UA159): cca, CCA-adding enzyme (Q8DUL8; physiological direction left-to-right; by sequence model)
- Streptococcus pneumoniae (strain ATCC BAA-255 / R6): cca, CCA-adding enzyme (Q8CWQ3; physiological direction left-to-right; by sequence model)
- Streptococcus pneumoniae (strain CGSP14): cca, CCA-adding enzyme (B2IR74; physiological direction left-to-right; by sequence model)
- Streptococcus pneumoniae serotype 19F (strain G54): cca, CCA-adding enzyme (B5E6J9; physiological direction left-to-right; by sequence model)
- Streptococcus pneumoniae serotype 4 (strain ATCC BAA-334 / TIGR4): cca, CCA-adding enzyme (Q97PP9; physiological direction left-to-right; by sequence model)
- Streptococcus pyogenes serotype M1: cca, CCA-adding enzyme (Q9A0A5; physiological direction left-to-right; by sequence model)
- Streptococcus pyogenes serotype M12 (strain MGAS2096): cca, CCA-adding enzyme (Q1JCB2; physiological direction left-to-right; by sequence model)
- Streptococcus pyogenes serotype M12 (strain MGAS9429): cca, CCA-adding enzyme (Q1JM96; physiological direction left-to-right; by sequence model)
- Streptococcus pyogenes serotype M18 (strain MGAS8232): cca, CCA-adding enzyme (Q8P1E3; physiological direction left-to-right; by sequence model)
- Streptococcus pyogenes serotype M2 (strain MGAS10270): cca, CCA-adding enzyme (Q1JHE0; physiological direction left-to-right; by sequence model)
- Streptococcus pyogenes serotype M28 (strain MGAS6180): cca, CCA-adding enzyme (Q48U40; physiological direction left-to-right; by sequence model)
- Streptococcus pyogenes serotype M3 (strain ATCC BAA-595 / MGAS315): cca, CCA-adding enzyme (P0DA18; physiological direction left-to-right; by sequence model)
- Streptococcus pyogenes serotype M3 (strain SSI-1): cca, CCA-adding enzyme (P0DA19; physiological direction left-to-right; by sequence model)
- Streptococcus pyogenes serotype M4 (strain MGAS10750): cca, CCA-adding enzyme (Q1J760; physiological direction left-to-right; by sequence model)
- Streptococcus pyogenes serotype M5 (strain Manfredo): cca, CCA-adding enzyme (A2RF34; physiological direction left-to-right; by sequence model)
- Streptococcus pyogenes serotype M6 (strain ATCC BAA-946 / MGAS10394): cca, CCA-adding enzyme (Q5XCN7; physiological direction left-to-right; by sequence model)
- Streptococcus sanguinis (strain SK36): cca, CCA-adding enzyme (A3CMU4; physiological direction left-to-right; by sequence model)
- Streptococcus suis (strain 05ZYH33): cca, CCA-adding enzyme (A4VUK6; physiological direction left-to-right; by sequence model)
- Streptococcus suis (strain 98HAH33): cca, CCA-adding enzyme (A4W0U8; physiological direction left-to-right; by sequence model)
- Streptococcus thermophilus (strain ATCC BAA-250 / LMG 18311): cca, CCA-adding enzyme (Q5M5P1; physiological direction left-to-right; by sequence model)
- Streptococcus thermophilus (strain ATCC BAA-491 / LMD-9): cca, CCA-adding enzyme (Q03M28; physiological direction left-to-right; by sequence model)
- Streptococcus thermophilus (strain CNRZ 1066): cca, CCA-adding enzyme (Q5M153; physiological direction left-to-right; by sequence model)
- Streptococcus uberis (strain ATCC BAA-854 / 0140J): cca, CCA-adding enzyme (B9DRX9; physiological direction left-to-right; by sequence model)
- Sulfolobus acidocaldarius (strain ATCC 33909 / DSM 639 / JCM 8929 / NBRC 15157 / NCIMB 11770): cca, CCA-adding enzyme (Q4J9A0; physiological direction left-to-right; by sequence model)
- Sulfurisphaera tokodaii (strain DSM 16993 / JCM 10545 / NBRC 100140 / 7) (Sulfolobus tokodaii): cca, CCA-adding enzyme (Q973E7; physiological direction left-to-right; by sequence model)
- Teredinibacter turnerae (strain ATCC 39867 / T7901): cca, Multifunctional CCA protein (C5BPQ5; physiological direction left-to-right; by sequence model)
- Thermococcus gammatolerans (strain DSM 15229 / JCM 11827 / EJ3): cca, CCA-adding enzyme (C5A3V9; physiological direction left-to-right; by sequence model)
- Thermococcus kodakarensis (strain ATCC BAA-918 / JCM 12380 / KOD1) (Pyrococcus kodakaraensis (strain KOD1)): cca, CCA-adding enzyme (Q5JJ38; physiological direction left-to-right; by sequence model)
- Thermoplasma acidophilum: cca, CCA-adding enzyme (Q9V302; physiological direction left-to-right; by sequence model)
- Thermoplasma acidophilum (strain ATCC 25905 / DSM 1728 / JCM 9062 / NBRC 15155 / AMRC-C165): cca, CCA-adding enzyme (Q9HI95; physiological direction left-to-right; by sequence model)
- Thermoplasma volcanium (strain ATCC 51530 / DSM 4299 / JCM 9571 / NBRC 15438 / GSS1): cca, CCA-adding enzyme (Q97CI4; physiological direction left-to-right; by sequence model)
- Thioalkalivibrio sulfidiphilus (strain HL-EbGR7): cca, Multifunctional CCA protein (B8GUR8; physiological direction left-to-right; by sequence model)
- Tolumonas auensis (strain DSM 9187 / NBRC 110442 / TA 4): cca, Multifunctional CCA protein (C4LB55; physiological direction left-to-right; by sequence model)
- Variovorax paradoxus (strain S110): cca, Multifunctional CCA protein (C5CNM3; physiological direction left-to-right; by sequence model)
- Verminephrobacter eiseniae (strain EF01-2): cca, Multifunctional CCA protein (A1WHX2; physiological direction left-to-right; by sequence model)
- Vibrio campbellii (strain ATCC BAA-1116): cca, Multifunctional CCA protein (A7MWN9; physiological direction left-to-right; by sequence model)
- Vibrio cholerae serotype O1 (strain ATCC 39315 / El Tor Inaba N16961): cca, Multifunctional CCA protein (Q9KPC6; physiological direction left-to-right; by sequence model)
- Vibrio cholerae serotype O1 (strain ATCC 39541 / Classical Ogawa 395 / O395): cca, Multifunctional CCA protein (A5F5I2; physiological direction left-to-right; by sequence model)
- Vibrio cholerae serotype O1 (strain M66-2): cca, Multifunctional CCA protein (C3LQY9; physiological direction left-to-right; by sequence model)
- Vibrio parahaemolyticus serotype O3:K6 (strain RIMD 2210633): cca, Multifunctional CCA protein (Q87SK9; physiological direction left-to-right; by sequence model)
- Vibrio vulnificus (strain CMCP6): cca, Multifunctional CCA protein (Q8CWL6; physiological direction left-to-right; by sequence model)
- Vibrio vulnificus (strain YJ016): cca, Multifunctional CCA protein (Q7M7K5; physiological direction left-to-right; by sequence model)
- Wigglesworthia glossinidia brevipalpis: cca, CCA-adding enzyme (Q8D2W4; physiological direction left-to-right; by sequence model)
- Xanthomonas campestris pv. campestris (strain 8004): cca, Multifunctional CCA protein (Q4UYN8; physiological direction left-to-right; by sequence model)
- Xanthomonas campestris pv. campestris (strain ATCC 33913 / DSM 3586 / NCPPB 528 / LMG 568 / P 25): cca, Multifunctional CCA protein (Q8P5D4; physiological direction left-to-right; by sequence model)
- Xanthomonas campestris pv. campestris (strain B100): cca, Multifunctional CCA protein (B0RNU6; physiological direction left-to-right; by sequence model)
- Xanthomonas citri pv. citri (strain 306): cca, Multifunctional CCA protein (Q8PPG9; physiological direction left-to-right; by sequence model)
- Xanthomonas euvesicatoria pv. vesicatoria (strain 85-10) (Xanthomonas campestris pv. vesicatoria): cca, Multifunctional CCA protein (Q3BXK9; physiological direction left-to-right; by sequence model)
- Xanthomonas oryzae pv. oryzae (strain MAFF 311018): cca, Multifunctional CCA protein (Q2NZ41; physiological direction left-to-right; by sequence model)
- Xylella fastidiosa (strain 9a5c): cca, Multifunctional CCA protein (Q9PDL7; physiological direction left-to-right; by sequence model)
- Xylella fastidiosa (strain M12): cca, Multifunctional CCA protein (B0U6J4; physiological direction left-to-right; by sequence model)
- Xylella fastidiosa (strain M23): cca, Multifunctional CCA protein (B2I9I0; physiological direction left-to-right; by sequence model)
- Xylella fastidiosa (strain Temecula1 / ATCC 700964): cca, Multifunctional CCA protein (Q87DS9; physiological direction left-to-right; by sequence model)
- Yersinia enterocolitica serotype O:8 / biotype 1B (strain NCTC 13174 / 8081): cca, Multifunctional CCA protein (A1JQW2; physiological direction left-to-right; by sequence model)
- Yersinia pestis: cca, Multifunctional CCA protein (Q8ZI64; physiological direction left-to-right; by sequence model)
- Yersinia pestis (strain Pestoides F): cca, Multifunctional CCA protein (A4THT5; physiological direction left-to-right; by sequence model)
- Yersinia pestis bv. Antiqua (strain Angola): cca, Multifunctional CCA protein (A9R7D9; physiological direction left-to-right; by sequence model)
- Yersinia pestis bv. Antiqua (strain Antiqua): cca, Multifunctional CCA protein (Q1C370; physiological direction left-to-right; by sequence model)
- Yersinia pestis bv. Antiqua (strain Nepal516): cca, Multifunctional CCA protein (Q1CMD8; physiological direction left-to-right; by sequence model)
- Yersinia pseudotuberculosis serotype I (strain IP32953): cca, Multifunctional CCA protein (Q665U9; physiological direction left-to-right; by sequence model)
- Yersinia pseudotuberculosis serotype IB (strain PB1/+): cca, Multifunctional CCA protein (B2K2H9; physiological direction left-to-right; by sequence model)
- Yersinia pseudotuberculosis serotype O:1b (strain IP 31758): cca, Multifunctional CCA protein (A7FE75; physiological direction left-to-right; by sequence model)
- Yersinia pseudotuberculosis serotype O:3 (strain YPIII): cca, Multifunctional CCA protein (B1JM22; physiological direction left-to-right; by sequence model)

Literature: PMID:25640237, PMID:22076379

These participants make up RHEA:76235: a tRNA with a 3' CCA end + 2 CTP + ATP = a tRNA with a 3' CCACCA end + 3 diphosphate
Gene Ontology function: GO:0160016 CCACCA tRNA nucleotidyltransferase activity (part 2 of 2)
